EC 3.2.1.91: cellulose 1,4-beta-cellobiosidase (non-reducing end) (BRENDA) (part 5 of 9)
Reaction: Hydrolysis of (1->4)-beta-D-glucosidic linkages in cellulose and cellotetraose, releasing cellobiose from the non-reducing ends of the chains

Specific activity (continued):
- 4564 µmol/min/mg (substrate barley beta-glucan, 17-residue N-terminal truncation mutant, pH 6.0, 45°C); Orpinomyces sp. [Chen 2014]
- 6.67 µmol/min/mg; Trichoderma harzianum [Sidhu 1986]
- 66.5 µmol/min/mg (after 4.05fold purification, pH and temperature not specified in the publication); Thermotoga petrophila [Haq 2018]
- 8.7 µmol/min/mg (crude enzyme, at pH 6.0 and 37°C for 15 min using 0.5% lichenan as substrate); Neocallimastix patriciarum [Wang 2013]

Function:
- celB and beta-glucosidase function effectively together to produce glucose from carboxymethyl cellulose covalently immobilised on plasma immersion ion implantation treated polystyrene. Recombinant celB is optimally immobilised in a pH range 5-6.5 and exhibits a maximum activity when used at pH 5.5. Immobilized celB shows a similar activation energy to the free enzyme in hydrolysis of carboxymethyl cellulose. The areal density of immobilized celB is estimated to be 0.3 mg/cm2. Immobilized celB retains 70% of its initial activity after 4 uses of 23 hours each. High ratio of immobilized beta-glucosidase enhances the activity of immobilized celB in hydrolysis of carboxymethyl cellulose; Caldicellulosiruptor saccharolyticus [Tran 2013]
- study of adsorption to microcrystalline cellulose (Avicel) of pure cellobiohydrolase I from Trichoderma reesei. Adsorption isotherms of the enzyme are measured. Several models (Langmuir, Freundlich, Temkin, Jovanovic) are tested to describe the experimental adsorption isotherms. The isotherms do not follow the basic (one site) Langmuir equation. The experimental isotherms are best described by a model of Langmuir type with two adsorption sites and by a combined Langmuir-Freundlich model (analogous to the Hill equation). The isotherms when analyzed with the combined Langmuir-Freundlich model indicated presence of unequal binding sites on cellulose and/or negative cooperativity in the binding of the enzyme molecules; Trichoderma reesei [Medve 1997]
- the enzyme from overexpressing line C10 performs better than the wild-type from ZU-02 in enzymatic hydrolysis because the exoexo-synergism plays a role, overview; Trichoderma reesei [Fang 2013]
- evolution (TTCBH6B contains a familial 6-glycosyl hydrolase catalytic domain and a type I carbohydrate binding module, the enzyme belongs to the glycosyl hydrolase family 6, GH6); Thermothielavioides terrestris [Woon 2016b]
- evolution (the enzyme belongs to the glycoside hydrolase family 7, GH7); Trichoderma reesei [Momeni 2015]
- physiological function (CBH II component has higher specific activity than CBH I and is an important component in cellulase); Trichoderma reesei [Fang 2013]
- physiological function (CBH1 is encoded in a gene cluster containing multiple putative cellulolytic enzymes); Halorhabdus utahensis [Zhang 2011]
- physiological function (cellobiohydrolases (CBHs) are important components of cellulose degrading enzyme systems especially secreted by fungi. Classified as exoglucanases, CBHs liberate cellobiose units from reducing and nonreducing ends of cellulose); Trichoderma reesei, Trichoderma longibrachiatum [Tegl 2016]
- physiological function (in solid state fermentation using lignocellulosic materials as substrates, Myceliophthora thermophila JCP 1-4 is the best producer of endoglucanase (357,51 U/g), beta-glucosidase (45.42 U/g), xylanase (93,11 U/g) and avicelase (3.58 U/g) among the strain tested); Thermothelomyces thermophilus [de Cassia Pereira 2015]
- physiological function (the enzyme is a key virulence factor of Xanthomonas oryzae pv. oryzae and also a potent inducer of innate immune responses of rice. The specific exoglucanase activity of the enzyme is required for this protein to promote the growth of Xanthomonas oryzae pv. oryzae in rice); Xanthomonas oryzae pv. oryzae [Tayi 2018]

Localisation:
- cellulosome; Acetivibrio thermocellus [Kataeva 2004]
- cytoplasm; Fibrobacter succinogenes [Huang 1987]
- extracellular; Thermothelomyces heterothallicus, Thermothelomyces thermophilus, Fibrobacter succinogenes, Trichoderma reesei [Fracheboud 1989, Huang 1987, Huang 1988b, Fang 2015, Momeni 2015]
- extracellular (about 39% of the crude enzyme activity); Halorhabdus utahensis [Zhang 2011]
- extracellular (secereted enzymes); Trichoderma reesei [Kipper 2005]
- periplasm; Fibrobacter succinogenes [Huang 1987, Huang 1988b]
- soluble (about 59% of the crude enzyme activity); Halorhabdus utahensis [Zhang 2011]

Source tissue:
- cells are produced on steam-treated spruce, willow, and corn stover, with delignified lignocellulose as a reference, effects on enzyme activity, corn stover is the preferred substrate and carbon source, overview; Trichoderma reesei [Juhasz 2005]
- the major enzyme, cellobiohydrolase Cel7A, constitutes nearly half of the total protein in the secretome; Trichoderma reesei [Momeni 2015]
- commercial preparation; Cellulomonas fimi, Trichoderma reesei, Trichoderma longibrachiatum [Gilkes 1984, Witte 1990, Tegl 2016]
- commercial preparation (commercial enzyme blend, Spezyme CP); Trichoderma reesei [Gao 2010]
- culture condition:peptone-grown cell; Fomitopsis pinicola [Shin 2010]
- culture condition:rice straw-grown cell; Fomitopsis pinicola [Shin 2010]
- culture condition:yeast extract-grown cell; Fomitopsis pinicola [Shin 2010]
- culture filtrate; Irpex lacteus, Fibrobacter succinogenes, Trichoderma reesei, Trichoderma harzianum, Penicillium sp., Trichoderma viride, Fusarium oxysporum, Ruminococcus albus, Ruminococcus flavefaciens, Thermotoga sp. [Kanda 1988, Huang 1988a, Riske 1986, Sidhu 1986, Funaguma 1986, Odegaard 1984, Mishra 1983, Nummi 1983, Ohmiya 1982, Gum 1976, Berghem 1975, Gardner 1987, Ruttersmith 1991]
- fruit body; Fomitopsis betulina [Valaskova 2006]
- sporocarp; Clitocybe nuda, Infundibulicybe gibba, Clitopilus prunulus, Chlorophyllum molybdites, Sarcoscypha occidentalis [Edwards 2008]

Post-translational modification:
- glycoprotein; Talaromyces purpureogenus, Penicillium sp., Trichoderma reesei, Trichoderma viride, Thermochaetoides thermophila [Kamagata 1986, Funaguma 1986, Bhikhabhai 1984, Gum 1976, Berghem 1975, Berghem 1973, Thompson 2012]
- glycoprotein (17% carbohydrate content); Thermochaetoides thermophila [Ganju 1989]
- glycoprotein (36-38% carbohydrate content); Rasamsonia emersonii [Tuohy 2002]
- glycoprotein (74% of the glycans found on Asn310 are high mannose, predominantly Hex7-9-N-acetylglucosamine-2, whereas the remaining amount was single N-acetylglucosamine. Asn289 has 18% single N-acetylglucosamine occupancy and Asn145 remains unoccupied); Trichoderma reesei [Hui 2002]
- glycoprotein (8% reducing sugar); Thermothelomyces heterothallicus [Fracheboud 1989]
- glycoprotein (8-16% reducing sugar); Fibrobacter succinogenes [Huang 1988a]
- glycoprotein (8.2% carbohydrate content); Aspergillus ficuum [Hayashida 1988]
- glycoprotein (Ex-1 contains two putative N-glycosylation sites, O-linked carbohydrates may also occur, glycosyl chains stabilize but are not essential for activity); Irpex lacteus [Toda 2005]
- glycoprotein (alpha-linked mannose and N-linked glycolysation); Humicola insolens [Varrot 1999]
- glycoprotein (attached carbohydrate in addition to glycoprotein constituents); Trichoderma viride [Alurralde 1984]
- glycoprotein (contains 5.4% mannose and 1.7% glucose with traces of galactose and glucosamine); Thermothelomyces thermophilus [Fracheboud 1989]
- glycoprotein (deglycosylation of the recombinant enzyme does not radically alter the specific activity); Trichoderma reesei [Boonvitthya 2013]
- glycoprotein (the enzyme has two potential N-glycosylation sites at Asn-283 and Asn-397); Trichoderma virens [Wahab 2019]
- glycoprotein (two N-glycosylation sites on the catalytic domain are predicted at residues N172 and N440); Thermothielavioides terrestris [Woon 2016a, Woon 2016b]
- proteolytic modification (a putative N-terminal 18 amino acid signal peptide is removed); Irpex lacteus [Toda 2005]
- proteolytic modification (sequence contains a signal peptide (residues 1-17)); Orpinomyces sp. [Chen 2014]
- proteolytic modification (the N-terminal region contains the double arginine-based signature of a TAT secretion pathway signal peptide); Halorhabdus utahensis [Zhang 2011]

Variants:
- CelC7 is insoluble when expressed in Escherichia coli. Deletion of 17 or 105 residues from the N-terminus significantly improves its solubility; Orpinomyces sp. [Chen 2014]
- construction of deletion mutants expressing solely the aminoterminal domain containing the exoglucanase activity. Temperature optimum and stability of the deletion mutants are the same as wild-type; Caldicellulosiruptor saccharolyticus [Saul 1990]
- construction of the recombinant Cex-RsaA fusion mutant by fusion of the C-terminus of Caulobacter crescentus surface (S)-layer protein RsaA with the beta-1,4-glycanase Cex from the cellulolytic bacterium Cellulomonas fimi, the RsaA C-terminus causes a spontaneous unstructured aggregation of the recombinant protein; Cellulomonas fimi [Duncan 2005]
- elimination of the enzyme's immunoglobulin-like module leads to its complete inactivation; Acetivibrio thermocellus [Kataeva 2004]
- mixtures of the Cel6B mutant enzymes and Thermobifida fusca endocellulase Cel5A do not show increased synergism or processivity, and the mutant enzyme which has the highest processivity give the poorest synergism; Thermobifida fusca [Vuong 2009a]
- the enzyme from overexpressing line C10 performs better than the wild-type from ZU-02 in enzymatic hydrolysis because the exoexo-synergism plays a role, overview; Trichoderma reesei [Fang 2013]
- A385P (the mutant shows a T50 value of 64.7°C); Humicola insolens [Wu 2013b]
- A401P (the mutant enzyme shows improved thermostability compared to the wild type enzyme); Talaromyces pinophilus [Nakabayashi 2019]
- A426P (the mutant shows 86.9% of wild type activity); Talaromyces pinophilus [Nakabayashi 2019]
- C313S (random mutagenesis, the mutation causes increased thermostability of the mutant enzyme compared to the wild-type, with decreased inactivation, increased maximum Avicel hydrolysis temperature, and improved long time hydrolysis performance); Phanerodontia chrysosporium, Humicola insolens [Heinzelman 2009a]
- C313S (random mutagenesis, the mutation causes increased thermostability of the mutant enzyme compared to the wild-type, with decreased inactivation, increased maximum Avicel hydrolysis temperature, and improved long time hydrolysis performance. The C313S mutation increases total Humicola jecorina CBH II activity secreted by the Saccharomyces cerevisiae expression host more than 10fold); Trichoderma reesei [Heinzelman 2009a]
- D131A (the mutant protein displays the enzymatic activity of a typical endoglucanase. The mutant is as proficient as wild type enzyme in inducing rice immune responses, but is deficient in virulence-promoting activity); Xanthomonas oryzae pv. oryzae [Tayi 2018]
- D175A (mutant retains some activity on longer oligosaccharides); Trichoderma reesei [Koivula 2002]
- D221A (almost complete loss of activity); Trichoderma reesei [Koivula 2002]
- D226A (site-directed mutagenesis, the mutant shows altered substrate specificity compared to the wild-type enzyme. The D226A enzyme has a very low activity on insoluble cellulose, not improved by sodium azide); Thermobifida fusca [Vuong 2009b]
- D226A/S232A (site-directed mutagenesis, the mutant is almost inactive and shows slightly decreased ligand binding compared to the wild-type enzyme); Thermobifida fusca [Vuong 2009b]
- D241C/D249C (thermostability similar to wild-type enzyme); Trichoderma reesei [von Ossowski 2003]
- D262A (site-directed mutagenesis, mutation of the the module interface residue affects the interaction of immunoglobulin-like module and the catalytic module, the mutant shows similar activity, but reduced stability and an altered mechanism in thermal unfolding compared to the wild-type enzyme); Acetivibrio thermocellus [Kataeva 2004]
- D264A (site-directed mutagenesis, mutation of the the module interface residue affects the interaction of immunoglobulin-like module and the catalytic module, the mutant shows similar activity, but reduced stability and an altered mechanism in thermal unfolding compared to the wild-type enzyme); Acetivibrio thermocellus [Kataeva 2004]
- D274A (site-directed mutagenesis, the mutant shows altered and highly reduced substrate specificity compared to the wild-type enzyme); Thermobifida fusca [Vuong 2009b]
- D405A (about 1% enzyme activity); Humicola insolens [Varrot 2003]
- D405N (only small structural changes, about 1% enzyme activity); Humicola insolens [Varrot 2003]
- D416A (active center N-terminal loop has a more open conformation); Humicola insolens [Varrot 2002]
- D416A (crystal structure similar to wild-type enzyme, mutant retains about 10% of wild-type activity); Humicola insolens [Varrot 2003]
- D497A (site-directed mutagenesis, the mutant shows altered substrate specificity compared to the wild-type enzyme); Thermobifida fusca [Vuong 2009b]
- D512A (site-directed mutagenesis, the mutant shows altered polysaccharide substrate specificity compared to the wild-type enzyme); Thermobifida fusca [Vuong 2009a]
- DELTAG245-Y252 (reduced thermostability); Trichoderma reesei [von Ossowski 2003]
- E107Q (mutant enzyme is destabilized at acidic pH and stabilized at alkaline pH); Trichoderma reesei [Wohlfahrt 2003]
- E107Q/D170N/D366N (mutant enzyme is destabilized at acidic pH and stabilized at alkaline pH); Trichoderma reesei [Wohlfahrt 2003]
- E212Q (site-directed mutagenesis, catalytic residue, inactive mutant); Trichoderma reesei [Momeni 2015]
- E217Q (site-directed mutagenesis, catalytic residue, inactive mutant); Trichoderma reesei [Momeni 2015]
- E495A (site-directed mutagenesis, the mutant shows altered substrate specificity compared to the wild-type enzyme); Thermobifida fusca [Vuong 2009b]
- E795Q (inactive); Acetivibrio thermocellus [Han 2018a]
- L230A (site-directed mutagenesis, the mutation causes slightly increased processivity and increased activity with phosphoric acid-treated cotton over 250%, the mutant shows altered polysaccharide substrate specificity compared to the wild-type enzyme); Thermobifida fusca [Vuong 2009a]
- M134L (the mutant shows a T50 value of 62°C); Trichoderma reesei [Wu 2013b]
- M235P (the mutant shows a T50 value of 63.1°C); Humicola insolens [Wu 2013b]
- M514A (site-directed mutagenesis, the mutation alters the secondary structure of the enzyme, the mutant shows altered polysaccharide substrate specificity compared to the wild-type enzyme); Thermobifida fusca [Vuong 2009a]
- M514Q (site-directed mutagenesis, the mutation alters the secondary structure of the enzyme, the mutant shows altered polysaccharide substrate specificity compared to the wild-type enzyme); Thermobifida fusca [Vuong 2009a]
- N282A (site-directed mutagenesis, mutation in residue near the tunnel entrance causes a twofold increase in processivity, the mutant shows altered polysaccharide substrate specificity compared to the wild-type enzyme); Thermobifida fusca [Vuong 2009a]
- N282D (site-directed mutagenesis, mutation in residue near the tunnel entrance causes a twofold increase in processivity, the mutant shows altered polysaccharide substrate specificity compared to the wild-type enzyme); Thermobifida fusca [Vuong 2009a]
- Q276L (the mutant shows a T50 value of 58.6°C); Trichoderma reesei [Wu 2013b]
- Q390P (the mutant shows a T50 value of 66.1°C); Humicola insolens [Wu 2013b]
- R180A (site-directed mutagenesis, mutation in residue near the tunnel exit causes a twofold increase in processivity, the mutant shows altered polysaccharide substrate specificity compared to the wild-type enzyme); Thermobifida fusca [Vuong 2009a]
- R180K (site-directed mutagenesis, mutation in residue near the tunnel exit causes a twofold increase in processivity, the mutant shows altered polysaccharide substrate specificity compared to the wild-type enzyme); Thermobifida fusca [Vuong 2009a]
- S131W (the mutant with reduced activity exhibits effectively enhanced heat resistance to elevated temperatures. The half-life of this mutant enzyme is increased 1.42 and 2.40fold at 80°C and 90°C, respectively, compared to the wild type); Thermochaetoides thermophila [Han 2018b]
- S215P (the mutant shows a T50 value of 65.6°C); Humicola insolens [Wu 2013b]
- S232A (site-directed mutagenesis, the mutant shows altered substrate specificity compared to the wild-type enzyme. The S232A enzyme retains near wild-type activity on most substrates, but carboxymethylcellulose activity is drastically reduced); Thermobifida fusca [Vuong 2009b]
- S273P (the mutant enzyme shows improved thermostability compared to the wild type enzyme); Talaromyces pinophilus [Nakabayashi 2019]
- S298P (the mutant shows 88% of wild type activity); Talaromyces pinophilus [Nakabayashi 2019]
- S30F (the mutant shows a T50 value of 60.3°C); Trichoderma reesei [Wu 2013b]
- S316P (the mutant shows a T50 value of 61.9°C); Trichoderma reesei [Wu 2013b]
- S406P (the mutant shows a T50 value of 61.5°C); Trichoderma reesei [Wu 2013b]
- S413P (the mutant shows a T50 value of 63.8°C); Trichoderma reesei [Wu 2013b]
- T230A (site-directed mutagenesis, mutation of the module interface residue affects the final fold and stability of immunoglobulin-like module and the catalytic module, the mutant shows similar activity, but reduced stability and an altered mechanism in thermal unfolding compared to the wild-type enzyme); Acetivibrio thermocellus [Kataeva 2004]
- T230A/D262A (site-directed mutagenesis, mutation of the residues affects the interaction of immunoglobulin-like module and the catalytic module, the mutant shows similar activity, but reduced stability and an altered mechanism in thermal unfolding compared to the wild-type enzyme); Acetivibrio thermocellus [Kataeva 2004]
- T237G (the mutant enzyme shows improved thermostability compared to the wild type enzyme); Talaromyces pinophilus [Nakabayashi 2019]
- T262G (the mutant shows 94.4% of wild type activity); Talaromyces pinophilus [Nakabayashi 2019]
- T262G /S298P /A426P (the mutant shows 95.7% of wild type activity); Talaromyces pinophilus [Nakabayashi 2019]
- W221R (the mutant shows significantly declined activity compared to the wild type enzyme); Thermochaetoides thermophila [Han 2018b]
- W272A (mutant); Trichoderma reesei [Koivula 1998]
- W272D (mutant); Trichoderma reesei [Koivula 1998]
- W315R (the mutant shows significantly declined activity compared to the wild type enzyme); Thermochaetoides thermophila [Han 2018b]
- W464A (site-directed mutagenesis, the mutant shows altered polysaccharide substrate specificity compared to the wild-type enzyme); Thermobifida fusca [Vuong 2009a]
- W464Y (site-directed mutagenesis, the mutant shows altered polysaccharide substrate specificity compared to the wild-type enzyme); Thermobifida fusca [Vuong 2009a]
- W678G (the binding free energies between the substrate and the mutant are higher than those of the wild type enzyme. The pull forces and energy barrier in the mutant is also reduced significantly); Acetivibrio thermocellus [Han 2018a]
- Y119F (the mutation increases the catalytic activity 1.82, 1.65 and 1.43fold against beta-D-glucan, phosphoric acid swollen cellulose and carboxymethyl cellulose, respectively, compared to the wild type enzyme); Thermochaetoides thermophila [Han 2018b]
- Y169F (mutant); Trichoderma reesei [Zou 1999]
- Y220A (site-directed mutagenesis, the mutant shows altered substrate specificity compared to the wild-type enzyme, alomost inactive mutant); Thermobifida fusca [Vuong 2009b]
- Y247F (slight reduction of kcat on 4-nitrophenyl lactoside, but only a small effect on cellulose hydrolysis); Trichoderma reesei [von Ossowski 2003]
- Y31A (structural role minor, but does not bind strongly to cellulose); Trichoderma reesei [Mattinen 1997]
- Y32A (structural role minor, but does not bind strongly to cellulose); Trichoderma reesei [Mattinen 1997]
- Y466A (the mutation greatly reduces the cellulose-binding ability); Trichocladium griseum [Takashima 2007]
- Y492A (the mutation greatly reduces the cellulose-binding ability); Trichocladium griseum [Takashima 2007]
- Y493A (the mutation greatly reduces the cellulose-binding ability); Trichocladium griseum [Takashima 2007]
- Y555S (the binding free energies between the substrate and the mutant are higher than those of the wild type enzyme. The pull forces and energy barrier in the mutant is also reduced significantly); Acetivibrio thermocellus [Han 2018a]
- Y5A (complete loss of binding affinity to cellulose); Trichoderma reesei [Mattinen 1997]

References:
[Fracheboud 1989] Fracheboud, D.; Canevascini, G. Isolation, purification, and properties of the exocellulase from Sporotrichum (Chrysosporium) thermophile (1989), Enzyme Microb. Technol., 11, 220-229.
[Kanda 1988] Kanda, T.; Nisizawa, K. Exocellulase of Irpex lacteus (Polyporus tulipiferae) (1988), Methods Enzymol., 160, 403-408.
[Huang 1988a] Huang, L.; Forsberg, C.W.; Thomas, D.Y. Purification and characterization of a chloride-stimulated cellobiosidase from Bacteroides succinogenes S85 (1988), J. Bacteriol., 170, 2923-2932.
[Riske 1986] Riske, F.J.; Eveleigh, D.E.; Macmillan, J.D. Purification of cellobiohydrolase I from Trichoderma reesei using monoclonal antibodies in an immunomatrix (1986), J. Ind. Microbiol., 1, 259-264.
[Sidhu 1986] Sidhu, M.S.; Kalra, M.K.; Sandhu, D.K. Purification and characterization of cellulolytic enzymes from Trichoderma harzianum (1986), Folia Microbiol. (Praha), 31, 293-302.
[Kamagata 1986] Kamagata, Y.; Sasaki, H.; Takao, S. Purification and some properties of two cellobiohydrolases from Penicillium purpurogenum (1986), J. Ferment. Technol., 64, 211-217.
[Funaguma 1986] Funaguma, T.; Tsuji, H.; Hara, A. Purification and some properties of cellulose 1,4-beta-cellobiosidase from a strain of Penicillium sp. (1986), J. Ferment. Technol., 64, 77-80.
[Bhikhabhai 1984] Bhikhabhai, R.; Johansson, G.; Pettersson, G. Isolation of cellulolytic enzymes from Trichoderma reesei QM 9414 (1984), J. Appl. Biochem., 6, 336-345.
[Odegaard 1984] Odegaard, B.H.; Anderson, P.C.; Lovrien, R.E. Resolution of the multienzyme cellulase complex of Trichoderma reesei QM9414 (1984), J. Appl. Biochem., 6, 156-183.
[Gilkes 1984] Gilkes, N.R.; Langsford, M.L.; Kilburn, D.G.; Miller, R.C.; Warren, R.A.J. Mode of action and substrate specificities of cellulases from cloned bacterial genes (1984), J. Biol. Chem., 259, 10455-10459.
[Alurralde 1984] Alurralde, J.L.; Ellenrieder, G. Effect of attached carbohydrates on the activity of Trichoderma viride cellulases (1984), Enzyme Microb. Technol., 6, 467-690.
[Mishra 1983] Mishra, C.; Vaidya, M.; Rao, M.; Deshpande, V. Purification and properties of two exocellobiohydrolases from a cellulolytic culture of Fusarium lini (1983), Enzyme Microb. Technol., 5, 430-434.
[Nummi 1983] Nummi, M.; Niku-Paavola, M.L.; Lappalainen, A.; Enari, T.M.; Raunio, V. Cellobiohydrolase from Trichoderma reesei (1983), Biochem. J., 215, 677-683.
[Ohmiya 1982] Ohmiya, K.; Shimizu, M.; Taya, M.; Shimizu, S. Purification and properties of cellobiosidase from Ruminococcus albus (1982), J. Bacteriol., 150, 407-409.
[Gum 1976] Gum, E.K.; Brown, R.D. Structural characterization of a glycoprotein cellulase, 1,4-beta-D-glucan cellobiohydrolase C from Trichoderma viride (1976), Biochim. Biophys. Acta, 446, 371-386.
[Berghem 1975] Berghem, L.E.R.; Pettersson, L.G.; Axioe-Fredriksson, U.B. The mechanism of enzymatic cellulose degradation (1975), Eur. J. Biochem., 53, 55-62.
[Berghem 1973] Berghem, L.E.R.; Pettersson, L.G. The mechanism of enzymatic cellulose degradation. Purification of a cellulolytic enzyme from Trichoderma viride active on highly ordered cellulose (1973), Eur. J. Biochem., 37, 21-30.
[Gardner 1987] Gardner, R.M.; Doerner, K.C.; White, B.A. Purification and characterization of an exo-beta-1,4-glucanase from Ruminococcus flavefaciens FD-1 (1987), J. Bacteriol., 169, 4581-4588.
[Huang 1987] Huang, L.; Forsberg, C.W. Isolation of cellodextrinase from Bacteroides succinogenes (1987), Appl. Environ. Microbiol., 53, 1034-1041.
[Huang 1988b] Huang, L.; Forsberg, C.W. Purification and comparison of the periplasmic and extracellular forms of the cellodextrinase from Bacteroides succinogenes (1988), Appl. Environ. Microbiol., 54, 1488-1493.
[Varrot 1999] Varrot, A.; Hastrup, S.; Schulein, M.; Davies, G.J. Crystal structure of the catalytic core domain of the family 6 cellobiohydrolase II, Cel6A, from Humicola insolens, at 1.92 A resolution (1999), Biochem. J., 337, 297-304.
[Mattinen 1997] Mattinen, M.L.; Kontteli, M.; Kerovuo, J.; Linder, M.; Annila, A.; Lindeberg, G.; Reinikainen, T.; Drakenberg, T. Three-dimensional structures of three engineered cellulose-binding domains of cellobiohydrolase I from Trichderma reesei (1997), Protein Sci., 6, 294-303.
[Witte 1990] Witte, K.; Heitz, H.J.; Wartenberg, A. Isolation and purification of isoenzymes of cellobiolhydrolase I and II of Trichoderma reesei using LPLC methods (1990), Acta Biotechnol., 10, 41-48.
[Zou 1999] Zou, J.Y.; Kleywegt, G.J.; Stahlberg, J.; Driguez, H.; Nerinckx, W.; Claeyssens, M.; Koivula, A.; Teeri, T.T.; Jones, T.A. Crystallographic evidence for substrate ring distortion and protein conformational changes during catalysis in cellobiohydrolase Cel6A from Trichoderma reesei (1999), Structure, 7, 1035-1045.
[Koivula 1998] Koivula, A.; Kinnari, T.; Harjunpaeae, V.; Ruohonen, L.; Teleman, A.; Drakenberg, T.; Rouvinen, J.; Jones, T.A.; Teeri, T.T. Tryptophan 272: an essential determinant of crystalline cellulose degradation by Trichoderma reesei cellobiohydrolase Cel6A (1998), FEBS Lett., 429, 341-346.
[Ruttersmith 1991] Ruttersmith, L.D.; Daniel, R.M. Thermostable cellobiohydrolase from the thermophilic eubacterium Thermotoga sp. strain FjSS3-B.1. Purification and properties (1991), Biochem. J., 277, 887-890.
[Varrot 2002] Varrot, A.; Frandsen, T.P.; Driguez, H.; Davies, G.J. Structure of the Humicola insolens cellobiohydrolase Cel6A D416A mutant in complex with a non-hydrolysable substrate analogue, methyl cellobiosyl-4-thio-beta-cellobioside, at 1.9.ANG (2002), Acta Crystallogr. Sect. D, D58, 2201-2204.
[Wohlfahrt 2003] Wohlfahrt, G.; Pellikka, T.; Boer, H.; Teeri, T.T.; Koivula, A. Probing pH-dependent functional elements in proteins: modification of carboxylic acid pairs in Trichoderma reesei cellobiohydrolase Cel6A (2003), Biochemistry, 42, 10095-10103.
[Hui 2002] Hui, J.P.; White, T.C.; Thibault, P. Identification of glycan structure and glycosylation sites in cellobiohydrolase II and endoglucanases I and II from Trichoderma reesei (2002), Glycobiology, 12, 837-849.
[Koivula 2002] Koivula, A.; Ruohonen, L.; Wohlfahrt, G.; Reinikainen, T.; Teeri, T.T.; Piens, K.; Claeyssens, M.; Weber, M.; Vasella, A.; Becker, D.; Sinnott, M.L.; Zou, J.Y.; Kleywegt, G.J.; Szardenings, M.; Stahlberg, J.; Jones, T.A. The active site of cellobiohydrolase Cel6A from Trichoderma reesei: the roles of aspartic acids D221 and D175 (2002), J. Am. Chem. Soc., 124, 10015-10024.
[von Ossowski 2003] von Ossowski, I.; Stahlberg, J.; Koivula, A.; Piens, K.; Becker, D.; Boer, H.; Harle, R.; Harris, M.; Divne, C.; Mahdi, S.; Zhao, Y.; Driguez, H.; Claeyssens, M.; Sinnott, M.L.; Teeri, T.T. Engineering the exo-loop of Trichoderma reesei cellobiohydrolase, Cel7A. A comparison with Phanerochaete chrysosporium Cel7D (2003), J. Mol. Biol., 333, 817-829.
[Varrot 2003] Varrot, A.; Frandsen, T.P.; von Ossowski, I.; Boyer, V.; Cottaz, S.; Driguez, H.; Schulein, M.; Davies, G.J. Structural basis for ligand binding and processivity in cellobiohydrolase Cel6A from Humicola insolens (2003), Structure, 11, 855-864.
[Duncan 2005] Duncan, G.; Tarling, C.A.; Bingle, W.H.; Nomellini, J.F.; Yamage, M.; Dorocicz, I.R.; Withers, S.G.; Smit, J. Evaluation of a new system for developing particulate enzymes based on the surface (S)-layer protein (RsaA) of Caulobacter crescentus: fusion with the beta-1,4-glycanase (Cex) from the cellulolytic bacterium Cellulomonas fimi yields a robust, catalytically active product (2005), Appl. Biochem. Biotechnol., 127, 95-110.
[Kipper 2005] Kipper, K.; Vaeljamaee, P.; Johansson, G. Processive action of cellobiohydrolase Cel7A from Trichoderma reesei is revealed as burst kinetics on fluorescent polymeric model substrates (2005), Biochem. J., 385, 527-535.
[Toda 2005] Toda, H.; Takada, S.; Amano, Y.; Kanda, T.; Okazaki, M.; Shimosaka, M. Expression of a cellobiohydrolase cDNA from the white rot fungus Irpex lacteus in Aspergillus oryzae (2005), J. Appl. Glycosci., 52, 23-26.
[Juhasz 2005] Juhasz, T.; Szengyel, Z.; Reczey, K.; Siika-Aho, M.; Viikari, L. Characterization of cellulases and hemicellulases produced by Trichoderma reesei on various carbon sources (2005), Process Biochem., 40, 3519-3525.
[Kataeva 2004] Kataeva, I.A.; Uversky, V.N.; Brewer, J.M.; Schubot, F.; Rose, J.P.; Wang, B.C.; Ljungdahl, L.G. Interactions between immunoglobulin-like and catalytic modules in Clostridium thermocellum cellulosomal cellobiohydrolase CbhA (2004), Protein Eng. Des. Sel., 17, 759-769.
[Takashima 2007] Takashima, S.; Ohno, M.; Hidaka, M.; Nakamura, A.; Masaki, H.; Uozumi, T. Correlation between cellulose binding and activity of cellulose-binding domain mutants of Humicola grisea cellobiohydrolase 1 (2007), FEBS Lett., 581, 5891-5896.
[Valaskova 2006] Valaskova, V.; Baldrian, P. Degradation of cellulose and hemicelluloses by the brown rot fungus Piptoporus betulinus - production of extracellular enzymes and characterization of the major cellulases (2006), Microbiology, 152, 3613-3622.
[Edwards 2008] Edwards, I.P.; Upchurch, R.A.; Zak, D.R. Isolation of fungal cellobiohydrolase I genes from sporocarps and forest soils by PCR (2008), Appl. Environ. Microbiol., 74, 3481-3489.
[Vuong 2009a] Vuong, T.V.; Wilson, D.B. Processivity, synergism, and substrate specificity of Thermobifida fusca Cel6B (2009), Appl. Environ. Microbiol., 75, 6655-6661.
[Gao 2010] Gao, D.; Chundawat, S.P.; Krishnan, C.; Balan, V.; Dale, B.E. Mixture optimization of six core glycosyl hydrolases for maximizing saccharification of ammonia fiber expansion (AFEX) pretreated corn stover (2010), Biores. Technol., 101, 2770-2781.
[Vuong 2009b] Vuong, T.V.; Wilson, D.B. The absence of an identifiable single catalytic base residue in Thermobifida fusca exocellulase Cel6B (2009), FEBS J., 276, 3837-3845.
[Heinzelman 2009a] Heinzelman, P.; Snow, C.D.; Smith, M.A.; Yu, X.; Kannan, A.; Boulware, K.; Villalobos, A.; Govindarajan, S.; Minshull, J.; Arnold, F.H. SCHEMA recombination of a fungal cellulase uncovers a single mutation that contributes markedly to stability (2009), J. Biol. Chem., 284, 26229-26233.
[Shin 2010] Shin, K.; Kim, Y.H.; Jeya, M.; Lee, J.K.; Kim, Y.S. Purification and characterization of a thermostable cellobiohydrolase from Fomitopsis pinicola (2010), J. Microbiol. Biotechnol., 20, 1681-1688.
[Thompson 2012] Thompson, A.J.; Heu, T.; Shaghasi, T.; Benyamino, R.; Jones, A.; Friis, E.P.; Wilson, K.S.; Davies, G.J. Structure of the catalytic core module of the Chaetomium thermophilum family GH6 cellobiohydrolase Cel6A (2012), Acta Crystallogr. Sect. D, 68, 875-882.
[Fang 2013] Fang, H.; Xia, L. High activity cellulase production by recombinant Trichoderma reesei ZU-02 with the enhanced cellobiohydrolase production (2013), Biores. Technol., 144, 693-697.
[Wu 2013b] Wu, I.; Arnold, F.H. Engineered thermostable fungal Cel6A and Cel7A cellobiohydrolases hydrolyze cellulose efficiently at elevated temperatures (2013), Biotechnol. Bioeng., 110, 1874-1883.
[Boonvitthya 2013] Boonvitthya, N.; Bozonnet, S.; Burapatana, V.; ODonohue, M.J.; Chulalaksananukul, W. Comparison of the heterologous expression of Trichoderma reesei endoglucanase II and cellobiohydrolase II in the yeasts Pichia pastoris and Yarrowia lipolytica (2013), Mol. Biotechnol., 54, 158-169.
[Wang 2013] Wang, H.C.; Chen, Y.C.; Huang, C.T.; Hseu, R.S. Cloning and characterization of a thermostable and pH-stable cellobiohydrolase from Neocallimastix patriciarum J11 (2013), Protein Expr. Purif., 90, 153-159.
[Saul 1990] Saul, D.J.; Williams, L.C.; Grayling, R.A.; Chamley, L.W.; Love, D.R.; Bergquist, P.L. celB, a gene coding for a bifunctional cellulase from the extreme thermophile "Caldocellum saccharolyticum" (1990), Appl. Environ. Microbiol., 56, 3117-3124.
[Fang 2015] Fang, H.; Xia, L. Heterologous expression and production of Trichoderma reesei cellobiohydrolase II in Pichia pastoris and the application in the enzymatic hydrolysis of corn stover and rice straw (2015), Biomass Bioenergy, 78, 99-109.
[Chen 2014] Chen, Y.C.; Chen, W.T.; Liu, J.C.; Tsai, L.C.; Cheng, H.L. A highly active beta-glucanase from a new strain of rumen fungus Orpinomyces sp. Y102 exhibits cellobiohydrolase and cellotriohydrolase activities (2014), Biores. Technol., 170, 513-521.
[Woon 2016a] Woon, J.; Mackeen, M.M.; Sudin, A.; Mahadi, N.; Illias, R.; Murad, A.; Bakar, F. Production of an oligosaccharide-specific cellobiohydrolase from the thermophilic fungus Thielavia terrestris (2016), Biotechnol. Lett., 38, 825-832.
[Zhang 2011] Zhang, T.; Datta, S.; Eichler, J.; Ivanova, N.; Axen, S.D.; Kerfeld, C.A.; Chen, F.; Kyrpides, N.; Hugenholtz, P.; Cheng,J.-F.; Sale, K.L.; Simmons, B.; Rubin, E. Identification of a haloalkaliphilic and thermostable cellulase with improved ionic liquid tolerance (2011), Green Chem., 13, 2083.
[Ganju 1989] Ganju, R.K.; Murthy, S.K.; Vithayathil, P.J. Purification and characterization of two cellobiohydrolases from Chaetomium thermophile var. coprophile (1989), Biochim. Biophys. Acta, 993, 266-274 .
[de Cassia Pereira 2015] de Cassia Pereira, J.; Paganini Marques, N.; Rodrigues, A.; Brito de Oliveira, T.; Boscolo, M.; da Silva, R.; Gomes, E.; Bocchini Martins, D.A. Thermophilic fungi as new sources for production of cellulases and xylanases with potential use in sugarcane bagasse saccharification (2015), J. Appl. Microbiol., 118, 928-939 .
[Medve 1997] Medve, J. Isotherms for adsorption of cellobiohydrolase 1 and II from trichoderma reesei on microcrystalline cellulose (1997), Appl. Biochem. Biotechnol., 66, 39-56 .
[Hayashida 1988] Hayashida, S.; Mo, K.; Hosoda, A. Production and characteristics of avicel-digesting and non-avicel-digesting cellobiohydrolases from Aspergillus ficum (1988), Appl. Environ. Microbiol., 54, 1523-1529 .
[Tuohy 2002] Tuohy, M.G.; Walsh, D.J.; Murray, P.G.; Claeyssens, M.; Cuffe, M.M.; Savage, A.V.; Coughlan, M.P. Kinetic parameters and mode of action of the cellobiohydrolases produced by Talaromyces emersonii (2002), Biochim. Biophys. Acta, 1596, 366-380 .
[Tran 2013] Tran, C.; Nosworthy, N.; Kondyurin, A.; McKenzie, D.; Bilek, M. CelB and beta-glucosidase immobilization for carboxymethyl cellulose hydrolysis (2013), RSC Adv., 3, 23604-23611 .
[Han 2018a] Han, F.; Liu, Y.; E, J.; Guan, S.; Han, W.; Shan, Y.; Wang, S.; Zhang, H. Effects of Tyr555 and Trp678 on the processivity of cellobiohydrolase A from Ruminiclostridium thermocellum A simulation study (2018), Biopolymers, 109, e23238 .
[Han 2018b] Han, C.; Li, W.; Hua, C.; Sun, F.; Bi, P.; Wang, Q. Enhancement of catalytic activity and thermostability of a thermostable cellobiohydrolase from Chaetomium thermophilum by site-directed mutagenesis (2018), Int. J. Biol. Macromol., 116, 691-697 .
[Tayi 2018] Tayi, L.; Kumar, S.; Nathawat, R.; Haque, A.S.; Maku, R.V.; Patel, H.K.; Sankaranarayanan, R.; Sonti, R.V. A mutation in an exoglucanase of Xanthomonas oryzae pv. oryzae, which confers an endo mode of activity, affects bacterial virulence, but not the induction of immune responses, in rice (2018), Mol. Plant Pathol., 19, 1364-1376 .
[Nakabayashi 2019] Nakabayashi, M.; Kamachi, S.; Malle, D.; Yanamoto, T.; Kishishita, S.; Fujii, T.; Inoue, H.; Ishikawa, K. Construction of thermostable cellobiohydrolase I from the fungus Talaromyces cellulolyticus by protein engineering (2019), Protein Eng. Des. Sel., 32, 33-40 .
[Wahab 2019] Wahab, A.F.F.A.; Abdul Karim, N.A.; Ling, J.G.; Hasan, N.S.; Yong, H.Y.; Bharudin, I.; Kamaruddin, S.; Abu Bakar, F.D.; Murad, A.M.A. Functional characterisation of cellobiohydrolase I (Cbh1) from Trichoderma virens UKM1 expressed in Aspergillus niger (2019), Protein Expr. Purif., 154, 52-61 .
[Haq 2018] Haq, I.U.; Tahir, S.F.; Aftab, M.N.; Akram, F.; Asad-Ur-Rehman, F.; Nawaz, A.; Mukhtar, H. Purification and characterization of a thermostable cellobiohydrolase from Thermotoga petrophila (2018), Protein Pept. Lett., 25, 1003-1014 .
[Tegl 2016] Tegl, G.; Oehlknecht, C.; Vielnascher, R.; Rollett, A.; Hofinger-Horvath, A.; Kosma, P.; Guebitz, G. Cellobiohydrolases produce different oligosaccharides from chitosan (2016), Biomacromolecules, 17, 2284-2292 .
[Woon 2016b] Woon, J.; Mackeen, M.; Sudin, A.; Mahadi, N.; Illias, R.; Murad, A.; Bakar, F. Production of an oligosaccharide-specific cellobiohydrolase from the thermophilic fungus Thielavia terrestris (2016), Biotechnol. Lett., 38, 825-832 .
[Momeni 2015] Momeni, M.; Ubhayasekera, W.; Sandgren, M.; Stahlberg, J.; Hansson, H. Structural insights into the inhibition of cellobiohydrolase Cel7A by xylo-oligosaccharides (2015), FEBS J., 282, 2167-2177 .